MNXR135109: reaction in the MetaNetX namespace

Reaction: UDP + Pentosans = UDP-alpha-D-xylose
Not balanced or not checked.
Compounds:
- UDP (MNXM1102128; chebi:58223), C9H11N2O12P2, charge -3, SMILES O=C1C=CN([C@@H]2O[C@H](COP(=O)([O-])OP(=O)([O-])[O-])[C@@H](O)[C@H]2O)C(=O)N1
- Pentosans (MNXM12603; seedM:cpd12808)
- UDP-alpha-D-xylose (MNXM1363954; chebi:57632), C14H20N2O16P2, charge -2, SMILES O=C1C=CN([C@@H]2O[C@H](COP(=O)([O-])OP(=O)([O-])O[C@H]3OC[C@@H](O)[C@H](O)[C@H]3O)[C@@H](O)[C@H]2O)C(=O)N1

The same reaction in each source database:
- ModelSEED rxn06004: UDP-xylose = UDP + Pentosans
